Liver Lipidomics, Histology, Transcriptomics, and Clinical Chemistry of Rats Intraperitoneally Treated with Fumonisin B1 for 5 days
Liver Lipidomics,
Histology, Transcriptomics, and
Clinical Chemistry of Rats Intraperitoneally Treated with Fumonisin
B1 for 5 days. András Szabó, et al. J Agric Food Chem. 2025 Sep 17;73(39). PMC12492397, F14

Modulation of the steroid biosynthesis (C vs 10× level FB1 treatment, mapped with Pathview on a KEGG pathway)

Possible Homo sapiens genes, matched automatically to the figure's text: FDFT1, DHCR24, MSMO1, NSDHL, HSD17B7, TM7SF2, EBP, SC5D, CYP2R1, DHCR7, CYP24A1, SOAT2
